# Rag1 (recombination activating 1)

Organism: Mus musculus
Source: UbiBrowser, known E3 ligase substrates

E3 family: RING

Substrates (2):
- Kpna1 (karyopherin subunit alpha 1): PMID 22199232
- Rag1 (recombination activating 1): PMID 22199232
